killin
KEGG ortholog K23389
Symbol: KLLN

Diseases
  Cowden syndrome (H01222)

Functional classification
  KEGG Orthology (KO) > Brite Hierarchies > Protein families: genetic information processing > DNA repair and recombination proteins
  DNA repair and recombination proteins > Eukaryotic type > Check point factors > Other check point factors

Genes in model organisms
  Homo sapiens (human): KLLN

References
  Cho YJ and Liang P. Killin is a p53-regulated nuclear inhibitor of DNA synthesis. Proc Natl Acad Sci U S A 105:5396-401 (2008) doi:10.1073/pnas.0705410105
